Ortholog: tuberous sclerosis 2
KEGG ortholog K07207
Symbol: TSC2

[Pathways]
- Phospholipase D signaling pathway (map04072)
- p53 signaling pathway (map04115)
- Autophagy - animal (map04140)
- mTOR signaling pathway (map04150)
- PI3K-Akt signaling pathway (map04151)
- AMPK signaling pathway (map04152)
- Longevity regulating pathway (map04211)
- Cellular senescence (map04218)
- Thermogenesis (map04714)
- Insulin signaling pathway (map04910)
- Thyroid hormone signaling pathway (map04919)
- Human cytomegalovirus infection (map05163)
- Human papillomavirus infection (map05165)
- Herpes simplex virus 1 infection (map05168)
- Choline metabolism in cancer (map05231)

[Diseases]
- Lymphangioleiomyomatosis (H00896)
- Tuberous sclerosis complex (H00915)
- Focal cortical dysplasia of Taylor (H01251)
- Renal angiomyolipoma (H01691)
- Subependymal giant cell astrocytoma (H01692)

[Functional classification]
- KEGG Orthology (KO) > Brite Hierarchies > Protein families: metabolism > Protein phosphatases and associated proteins
- Protein phosphatases and associated proteins > Protein serine/threonine phosphatases > Phosphoprotein phosphatases (PPPs) > Protein phosphatase-1 > PP1-interacting proteins (PIPs)

[Genes in model organisms]
- Homo sapiens (human): TSC2
- Mus musculus (house mouse): Tsc2
- Drosophila melanogaster (fruit fly): gig
- Rattus norvegicus (rat): Tsc2
- Danio rerio (zebrafish): tsc2

[References]
- Identification and characterization of the tuberous sclerosis gene on chromosome 16. Cell 75:1305-15 (1993) PMID:8269512
- Tee AR et al. Tuberous sclerosis complex-1 and -2 gene products function together to inhibit mammalian target of rapamycin (mTOR)-mediated downstream signaling. Proc Natl Acad Sci U S A 99:13571-6 (2002) doi:10.1073/pnas.202476899
